Text mining of the figure suggests these Homo sapiens genes: CD14, TLR2, TLR6, LBP, TLR4, TIRAP, MYD88, TRAF6, IRAK1, IRF5, TLR7, TLR8, TLR3, TAB2, TAB3, TRAF3, IRF3

Caption: . Schematic representation of TLR4, TLR7/TLR8, and TLR9-dependent signaling pathways. TLR 4 activation induces NF-κB activation through both MyD88-dependent and MyD88-independent but TRIF-dependent signaling pathways. Whereas, TLR7/TLR8 activation upon binding to their corresponding ligands induces MyD88-dependent signaling pathways to induce IRF7-dependent IFN synthesis, which have potent immunomodulatory action on both innate and adaptive immune cells. The TLR9 activation upon recognizing and binding to its ligand involves TRIF-dependent signaling pathway for IFN synthesis. The details are mentioned in the text.
Paper: Going, Toll-like receptors in skin inflammation and inflammatory diseases. Vijay Kumar. EXCLI J. 2021;20:52-79. PMC7838829, F2
Pathway figure: Going, Toll-like receptors in skin inflammation and inflammatory diseases
